Target: DLX6
Organism: Homo sapiens
Identifier: P56179
Protein name: Homeobox protein DLX-6

Regulation collected from pathway and interaction resources:
- ATM (Serine-protein kinase ATM) acts on DLX6 [SPIKE; PMID 17525332]
- MEF2C (Myocyte-specific enhancer factor 2C) induces transcription of DLX6 [GEREDB, Pavlidis2021; PMID 17420000]
- TP63 (Tumor protein 63) induces transcription of DLX6 [ExTRI, NTNU.Curated; PMID 18326838]

Intercellular roles and location: intracellular